Assembly of the retromer complex

Organism: Plasmodium falciparum 3D7
Source: Malaria Parasite Metabolic Pathways (MPMP)

Proteins in the map:
- Phosphoinositide-binding protein: PF3D7_0704400 (phosphoinositide-binding protein, putative); PF3D7_0720700 (phosphoinositide-binding protein px1)
- VPS26: PF3D7_1250300 (vacuolar protein sorting-associated protein 26, putative)
- VPS29: PF3D7_1406700 (vacuolar protein sorting-associated protein 29)
- VPS35: PF3D7_1110500 (vacuolar protein sorting-associated protein 35, putative)

Category: Physiology > Intracellular traffic
